A biochemical reaction

Equation
Guanidinoacetate + H2O <=> Glycine + Urea

Compounds
* H2O (C00001, H2O)
* Glycine (C00037, C2H5NO2)
* Urea (C00086, CH4N2O)
* Guanidinoacetate (C00581, C3H7N3O2)

Substrate-product pairs
* Glycine / Guanidinoacetate (RC00024)
* Urea / Guanidinoacetate (RC00329)

The reaction described above: guanidinoacetate amidohydrolase
KEGG reaction R00775

Enzymes
* guanidinoacetase (EC 3.5.3.2)

Cross-references
* RHEA: 23271
